biotinyl-5'-AMP(1-) (Homo sapiens): relations recorded in HumanCyc
These relations were computed from reaction records, so a cited paper may support only one of the underlying steps.

biotinyl-5'-AMP(1-) is produced from biotinate.